Pathway figure: Different pathways in cancer targeted by p-PROTAC
Paper: The peptide PROTAC modality: a novel strategy for targeted protein ubiquitination. Jinmei Jin, et al. Theranostics. 2020;10(22):10141-10153. PMC7481416, F3
Candidate Homo sapiens genes, from OCR of the figure and alias matching: APC, CDH1, CTNNB1, TCF4

Caption: Different pathways in cancer targeted by p-PROTAC. (A) ErbB2PPPI3K and PROTACAKT inhibit breast tumor growth and promote apoptosis through the classic PI3K/AKT signaling pathway. c-Src promotes the transcription of ERα in the nucleus through the MAPK signaling pathway. The degradation of ERα by TD-PROTAC inhibits the transcription of downstream target genes and mediates the killing effect on ERα-positive breast cancer. (B) Reduced expression of E-cadherin is closely related to disruption of cell-cell contacts and enhanced cancer cell invasion. When E-cadherin expression is suppressed, β-catenin is released and translocated to the nucleus, which can be antagonized by PROTACX-protein. (C) PRTC proficiently inhibits cell proliferation and motility in pancreatic by inhibiting transcription initiation upon Wnt signaling as well as downstream target gene cyclin D1 thus inducing cycle arrest and DNA damage.
